Relations of Homo sapiens MIAT in Comparative Toxicogenomics Database, through Pathway Commons
Gene-to-gene relations here were derived automatically, often by joining two papers through a shared chemical. They need not mean that one gene acts on the other.

MIAT has its expression controlled by NEXN-AS1 [PMID 31878059]; NOG [PMID 27188386].
MIAT is affected by 2,2',5,5'-tetrachlorobiphenyl [PMID 36804509]; acrylamide [PMID 32763439]; all-trans-retinoic acid [PMID 21934132]; belinostat [PMID 26272509, 27188386]; benzo[a]pyrene [PMID 27901495]; bisphenol A [PMID 29165653, 31715268]; butanal [PMID 26079696]; calcitriol [PMID 26485663]; dorsomorphin [PMID 27188386]; entinostat [PMID 26272509, 27188386]; methylmercury chloride [PMID 28001369, 31878059]; p-chloromercuribenzoic acid [PMID 26272509, 27188386]; panobinostat [PMID 26272509, 27188386]; phenylmercury acetate [PMID 27188386]; silicon dioxide [PMID 23806026, 25895662]; sodium arsenite [PMID 29301061]; trichostatin A [PMID 24935251, 26272509, 27188386]; valproic acid [PMID 23179753, 24383497, 24935251, 26272509, 27188386, 28001369]; vorinostat [PMID 26272509, 27188386].